Ad signaling in endothelial cells
Systemic Adiponectin Malfunction as a Risk Factor for Cardiovascular Disease. Wayne Bond Lau, et al. Antioxid Redox Signal. 2011 Oct 1;15(7):1863-1873. PMC3159112, FIG. 5

Ad signaling in endothelial cells. Ad signaling transduction pathways suppress endothelial cell activation elicited by high glucose levels and agonists such as TNF, and suppresses inflammatory responses (IKKβ and NFκβ activation). Ad enhances NO generation via AMP kinase cascade activation, and the cAMP-PKA pathway has been shown to mediate Ad's antioxidative and anti-inflammatory protective effects. CAMs, cell adhesion molecules; eNOS, endothelial nitric oxide synthase; Hsp90, heat shock protein 90; IKKβ, Iκβ kinase; NFκβ, nuclear factor κβ; NO, nitric oxide; ROS, reactive oxygen species. (To see this illustration in color the reader is referred to the web version of this article at www.liebertonline.com/ars).

Possible Homo sapiens genes, matched automatically to the figure's text: ADIPOR2, ADIPOR1, TNF
